Regulon: NrtR regulon
Organism: Pseudomonas fluorescens Pf-5
Source: RegPrecise 3
Regulator type: Transcription factor
Regulation mode: repressor
Size: 6 genes in 2 operons
Method: comparative genomics reconstruction; positions are relative to the first gene's start codon
Biological process: NAD biosynthesis
Effector: Adenosine diphosphate ribose
Regulator family: NrtR
Regulator locus tag: PFL_2464
Regulog: NrtR - Pseudomonadaceae

Regulated operons:
Operon pncA-pncB-nadE
  Sites: TTGGTACATGACGTGTACCTT at -169 (score 5.4); AAAGTACATGACATATACTTT at -48 (score 5.5)
  pncA (PFL_2466): Nicotinamidase (EC 3.5.1.19)
  pncB (PFL_2467): Nicotinate phosphoribosyltransferase (EC 2.4.2.11)
  nadE (PFL_2468): NAD synthetase (EC 6.3.1.5)
Operon nadD-nrtR-PFL_2463
  Sites: AAAGTATATGTCATGTACTTT at -156 (score 5.5); AAGGTACACGTCATGTACCAA at -35 (score 5.4)
  nadD (PFL_2465): Nicotinate-nucleotide adenylyltransferase (EC 2.7.7.18) ## bacterial NadD family
  nrtR (PFL_2464): Nudix-related transcriptional regulator NrtR
  PFL_2463: ADP-ribose pyrophosphatase (EC 3.6.1.13)
